Pathway figure: Bone morphogenetic protein 9 enhances osteogenic and angiogenic responses of human amniotic mesenchymal stem cells cocultured with umbilical vein endothelial cells through the PI3K/AKT/m-TOR signaling pathway
Paper: Bone morphogenetic protein 9 enhances osteogenic and angiogenic responses of human amniotic mesenchymal stem cells cocultured with umbilical vein endothelial cells through the PI3K/AKT/m-TOR signaling pathway. Ziming Liu, et al. Aging (Albany NY). 2021 Nov 30;13(22):24829-24849. PMC8660623, F8
Candidate Homo sapiens genes, from OCR of the figure and alias matching: RUNX2, SMAD5, SMAD1, MTOR, VWF

Caption: A proposed regulatory loop of BMP9 enhanced osteogenesis and angiogenesis of hAMSCs cocultured with HUVECs. BMP9 upregulates the osteogenic relative factors such as OPN, OCN, Runx2, BSP, and COL-I in hAMSCs, and increases the expression of angiogenic factors VEGF, vWF, CD31, and ANT-1 in HUVECs. Hence, BMP9 potentiates only osteogenic also angiogenic differentiation by coculturing hAMSCs with HUVECs. This coupling effect of osteogenesis and angiogenesis may lead to efficient bone matrix formation and ossification, and BMP9 exerts its osteogenic and angiogenic functions via BMP/Smad1/5/8 and PI3K/AKT/m-TOR signaling pathways.
